20-dihydrorosamicin (cpd35302) in ModelSEED biochemistry

formula C31H54NO9, charge 1, mass 584.769; SMILES CC[C@H]1OC(=O)C[C@@H](O)[C@H](C)[C@@H](O[C@H]2O[C@H](C)C[C@H]([NH+](C)C)[C@H]2O)[C@@H](CCO)C[C@@H](C)C(=O)/C=C/C2(C)OC2[C@@H]1C; InChIKey GRMXJKDVOPKCDG-PJIGYSDQSA-O

MetaCyc CPD-18074

Formed in:
- NADPH + O2 + H+ + 20-deoxo-20-dihydrorosamicin => H2O + NADP + 20-dihydrorosamicin (rxn45487)
Consumed in:
- NADPH + O2 + H+ + 20-dihydrorosamicin => 2 H2O + NADP + rosamicin (rxn47272)